cannabidiolic acid
Rattus norvegicus, Comparative Toxicogenomics Database, MeSH C006884

Effects on cell and tissue processes:
- 3-(4-t-butylphenyl)-N-(2,3-dihydrobenzo(b)(1,4)dioxin-6-yl)acrylamide inhibits the reaction [cannabidiolic acid results in decreased behavioral response to pain], in Foot (PMID 30225659)
- cannabidiolic acid promotes the reaction [Dronabinol results in decreased behavioral response to pain], in Foot (PMID 30225659)
- cannabidiolic acid results in decreased behavioral response to pain, in Foot (PMID 30225659)
- Dronabinol promotes the reaction [cannabidiolic acid results in decreased behavioral response to pain], in Foot (PMID 30225659)
- cannabidiolic acid results in increased cellular metabolic process, in Embryo, Mammalian, Cerebral Cortex, Neurons, Cells, Cultured (PMID 31104297)
- cannabidiolic acid inhibits the reaction [Carrageenan results in increased inflammatory response], in Foot (PMID 30225659)
- cannabidiolic acid promotes the reaction [Dronabinol inhibits the reaction [Carrageenan results in increased inflammatory response]], in Foot (PMID 30225659)
- Dronabinol promotes the reaction [cannabidiolic acid inhibits the reaction [Carrageenan results in increased inflammatory response]], in Foot (PMID 30225659)
